iYali: Peroxisome
Organism: Yarrowia lipolytica
59 reactions and 19 genes.

1. alanine glyoxylate aminotransferase, EC 2.6.1.44
   glyoxylate + L-alanine => L-glycine + pyruvate  (cytoplasm)
   Genes: YALI0E16643g
   Note: Reaction included due to bidirectional BLAST with S. cerevisiae gene, added by getModelFromHomology

2. carnitine O-acetyltransferase, EC 2.3.1.7
   (R)-carnitine + acetyl-CoA => CoA + O-acetylcarnitine  (cytoplasm)
   Genes: YALI0F21197g
   Evidence: PMID 11329169
   Note: Reaction included due to orthology and bidirectional BLAST with S. cerevisiae gene, added by getModelFromHomology

3. carnitine O-acetyltransferase, EC 2.3.1.7
   (R)-carnitine + acetyl-CoA => CoA + O-acetylcarnitine  (peroxisome)
   Genes: YALI0B10340g
   Note: Reaction included due to orthology with S. cerevisiae gene, added by getModelFromHomology

4. carnitine O-acetyltransferase, EC 2.3.1.7
   CoA + O-acetylcarnitine => (R)-carnitine + acetyl-CoA  (mitochondrion)
   Genes: YALI0B10340g
   Note: Reaction included due to orthology with S. cerevisiae gene, added by getModelFromHomology

5. fatty-acid--CoA ligase (decanoate), EC 6.2.1.3
   ATP + CoA + decanoate => AMP + decanoyl-CoA + diphosphate  (peroxisome)
   Genes: YALI0E16016g
   Note: Reaction included due to orthology with S. cerevisiae gene

6. acyl-CoA oxidase (decanoyl-CoA), EC 1.3.3.6
   decanoyl-CoA + oxygen => hydrogen peroxide + trans-dec-2-enoyl-CoA  (peroxisome)
   Genes: YALI0D24750g

7. fatty-acid--CoA ligase (dodecanoate), EC 6.2.1.3
   ATP + CoA + laurate => AMP + diphosphate + lauroyl-CoA  (peroxisome)
   Genes: YALI0E16016g
   Note: Reaction included due to orthology with S. cerevisiae gene

8. acyl-CoA oxidase (dodecanoyl-CoA), EC 1.3.3.6
   lauroyl-CoA + oxygen => hydrogen peroxide + trans-dodec-2-enoyl-CoA  (peroxisome)
   Genes: YALI0D24750g

9. fatty-acid--CoA ligase (hexadecanoate), EC 6.2.1.3
   ATP + CoA + palmitate => AMP + diphosphate + palmitoyl-CoA  (peroxisome)
   Genes: YALI0E16016g
   Note: Reaction included due to orthology with S. cerevisiae gene

10. acyl-CoA oxidase (hexadecanoyl-CoA), EC 1.3.3.6
   oxygen + palmitoyl-CoA => hexadec-2-enoyl-CoA + hydrogen peroxide  (peroxisome)
   Genes: YALI0D24750g

11. fatty-acid--CoA ligase (octanoate), EC 6.2.1.3
   ATP + CoA + octanoate => AMP + diphosphate + octanoyl-CoA  (peroxisome)
   Genes: YALI0E16016g
   Note: Reaction included due to orthology with S. cerevisiae gene

12. acyl-CoA oxidase (octanoyl-CoA), EC 1.3.3.6
   octanoyl-CoA + oxygen => hydrogen peroxide + trans-oct-2-enoyl-CoA  (peroxisome)
   Genes: YALI0D24750g or YALI0D27654g or YALI0C23859g
   Evidence: PMID 12697341
   Note: POX3, POX4, POX5

13. fatty-acid--CoA ligase (tetradecanoate), EC 6.2.1.3
   ATP + CoA + myristate => AMP + diphosphate + myristoyl-CoA  (peroxisome)
   Genes: YALI0E16016g
   Note: Reaction included due to orthology with S. cerevisiae gene

14. acyl-CoA oxidase (tetradecanoyl-CoA), EC 1.3.3.6
   myristoyl-CoA + oxygen => hydrogen peroxide + trans-tetradec-2-enoyl-CoA  (peroxisome)
   Genes: YALI0D24750g

15. isocitrate dehydrogenase (NADP), EC 1.1.1.42
   isocitrate + NADP(+) => 2-oxoglutarate + CO2 + NADPH  (cytoplasm)
   Genes: YALI0F04095g
   Evidence: PMID 9175438
   Note: Reaction included due to orthology and bidirectional BLAST with S. cerevisiae gene, added by getModelFromHomology

16. NAD diphosphatase, EC 3.6.1.22
   H2O + NAD => AMP + 2 H+ + NMN  (peroxisome)
   Genes: YALI0F08283g
   Note: Reaction included due to orthology with S. cerevisiae gene, added by getModelFromHomology

17. isocitrate dehydrogenase, EC 1.1.1.42
   isocitrate + NADP(+) => 2-oxoglutarate + CO2 + NADPH  (mitochondrion)
   Genes: YALI0F04095g
   Evidence: PMID 1989987, 8099357
   Note: Reaction included due to bidirectional BLAST with S. cerevisiae gene, added by getModelFromHomology

18. fatty-acid--CoA ligase (dodecanoate), ER membrane, EC 6.2.1.3
   CoA + ATP + laurate => lauroyl-CoA + AMP + diphosphate  (endoplasmic reticulum membrane)
   Genes: YALI0D17864g
   Evidence: PMID 22345606
   Note: Reaction included due to orthology and bidirectional BLAST with S. cerevisiae gene, added by getModelFromHomology

19. fatty-acid--CoA ligase (tetradecanoate), ER membrane, EC 6.2.1.3
   CoA + ATP + myristate => myristoyl-CoA + AMP + diphosphate  (endoplasmic reticulum membrane)
   Genes: YALI0D17864g
   Evidence: PMID 22345606
   Note: Reaction included due to orthology and bidirectional BLAST with S. cerevisiae gene, added by getModelFromHomology

20. fatty-acid--CoA ligase (hexadecanoate), ER membrane, EC 6.2.1.3
   CoA + ATP + palmitate => palmitoyl-CoA + AMP + diphosphate  (endoplasmic reticulum membrane)
   Genes: YALI0D17864g
   Evidence: PMID 22345606
   Note: Reaction included due to orthology and bidirectional BLAST with S. cerevisiae gene, added by getModelFromHomology

21. fatty-acid--CoA ligase (hexadecenoate), ER membrane, EC 6.2.1.3
   CoA + ATP + palmitoleate => palmitoleoyl-CoA + AMP + diphosphate  (endoplasmic reticulum membrane)
   Genes: YALI0D17864g
   Evidence: PMID 22345606
   Note: Reaction included due to orthology and bidirectional BLAST with S. cerevisiae gene, added by getModelFromHomology

22. fatty-acid--CoA ligase (octadecanoate), ER membrane, EC 6.2.1.3
   CoA + ATP + stearate => stearoyl-CoA + AMP + diphosphate  (endoplasmic reticulum membrane)
   Genes: YALI0D17864g
   Evidence: PMID 22345606
   Note: Reaction included due to orthology and bidirectional BLAST with S. cerevisiae gene, added by getModelFromHomology

23. fatty-acid--CoA ligase (octadecenoate), ER membrane, EC 6.2.1.3
   CoA + ATP + oleate => oleoyl-CoA + AMP + diphosphate  (endoplasmic reticulum membrane)
   Genes: YALI0D17864g
   Evidence: PMID 22345606
   Note: Reaction included due to orthology and bidirectional BLAST with S. cerevisiae gene, added by getModelFromHomology

24. fatty-acid--CoA ligase (dodecanoate), lipid particle, EC 6.2.1.3
   CoA + ATP + laurate => diphosphate + AMP + lauroyl-CoA  (lipid particle)
   Genes: YALI0D17864g
   Evidence: PMID 22345606
   Note: Reaction included due to orthology and bidirectional BLAST with S. cerevisiae gene, added by getModelFromHomology

25. fatty-acid--CoA ligase (tetradecanoate), lipid particle, EC 6.2.1.3
   CoA + ATP + myristate => diphosphate + AMP + myristoyl-CoA  (lipid particle)
   Genes: YALI0D17864g
   Evidence: PMID 22345606
   Note: Reaction included due to orthology and bidirectional BLAST with S. cerevisiae gene, added by getModelFromHomology

26. fatty-acid--CoA ligase (hexadecanoate), lipid particle, EC 6.2.1.3
   CoA + ATP + palmitate => diphosphate + AMP + palmitoyl-CoA  (lipid particle)
   Genes: YALI0D17864g
   Evidence: PMID 22345606
   Note: Reaction included due to orthology and bidirectional BLAST with S. cerevisiae gene, added by getModelFromHomology

27. fatty-acid--CoA ligase (hexadecenoate), lipid particle, EC 6.2.1.3
   CoA + ATP + palmitoleate => diphosphate + AMP + palmitoleoyl-CoA  (lipid particle)
   Genes: YALI0D17864g
   Evidence: PMID 22345606
   Note: Reaction included due to orthology and bidirectional BLAST with S. cerevisiae gene, added by getModelFromHomology

28. fatty-acid--CoA ligase (octadecanoate), lipid particle, EC 6.2.1.3
   CoA + ATP + stearate => diphosphate + AMP + stearoyl-CoA  (lipid particle)
   Genes: YALI0D17864g
   Evidence: PMID 22345606
   Note: Reaction included due to orthology and bidirectional BLAST with S. cerevisiae gene, added by getModelFromHomology

29. fatty-acid--CoA ligase (octadecenoate), lipid particle, EC 6.2.1.3
   CoA + ATP + oleate => diphosphate + AMP + oleoyl-CoA  (lipid particle)
   Genes: YALI0D17864g
   Evidence: PMID 22345606
   Note: Reaction included due to orthology and bidirectional BLAST with S. cerevisiae gene, added by getModelFromHomology

30. fatty-acid--CoA ligase (arachidate), cell envelope, EC 6.2.1.3
   ATP + CoA + arachidate => AMP + diphosphate + icosanoyl-CoA  (cell envelope)
   Genes: YALI0D17864g
   Evidence: PMID 22345606
   Note: Reaction included due to orthology and bidirectional BLAST with S. cerevisiae gene, added by getModelFromHomology

31. fatty-acid--CoA ligase (behenate), cell envelope, EC 6.2.1.3
   ATP + CoA + behenate => AMP + diphosphate + docosanoyl-CoA  (cell envelope)
   Genes: YALI0D17864g
   Evidence: PMID 22345606
   Note: Reaction included due to orthology and bidirectional BLAST with S. cerevisiae gene, added by getModelFromHomology

32. fatty-acid--CoA ligase (lignoceric acid), cell envelope, EC 6.2.1.3
   ATP + CoA + lignoceric acid => AMP + diphosphate + tetracosanoyl-CoA  (cell envelope)
   Genes: YALI0D17864g
   Evidence: PMID 22345606
   Note: Reaction included due to orthology and bidirectional BLAST with S. cerevisiae gene, added by getModelFromHomology

33. fatty-acid--CoA ligase (cerotic acid), cell envelope, EC 6.2.1.3
   ATP + CoA + cerotic acid => AMP + diphosphate + hexacosanoyl-CoA  (cell envelope)
   Genes: YALI0D17864g
   Evidence: PMID 22345606
   Note: Reaction included due to orthology and bidirectional BLAST with S. cerevisiae gene, added by getModelFromHomology

34. fatty acyl-CoA transport via ABC system (C12:0)
   ATP [cytoplasm] + H2O [cytoplasm] + lauroyl-CoA [cytoplasm] => ADP [cytoplasm] + H+ [cytoplasm] + lauroyl-CoA [peroxisome] + phosphate [cytoplasm]
   Genes: YALI0D04246g and YALI0A06655g
   Evidence: PMID 17010456
   Note: Reaction included due to orthology with S. cerevisiae gene, added by getModelFromHomology

35. fatty acyl-CoA transport via ABC system (C14:0)
   ATP [cytoplasm] + H2O [cytoplasm] + myristoyl-CoA [cytoplasm] => ADP [cytoplasm] + H+ [cytoplasm] + myristoyl-CoA [peroxisome] + phosphate [cytoplasm]
   Genes: YALI0D04246g and YALI0A06655g
   Evidence: PMID 17010456
   Note: Reaction included due to orthology with S. cerevisiae gene, added by getModelFromHomology

36. fatty acyl-CoA transport via ABC system (C16:0)
   ATP [cytoplasm] + H2O [cytoplasm] + palmitoyl-CoA [cytoplasm] => ADP [cytoplasm] + H+ [cytoplasm] + palmitoyl-CoA [peroxisome] + phosphate [cytoplasm]
   Genes: YALI0D04246g and YALI0A06655g
   Evidence: PMID 17010456
   Note: Reaction included due to orthology with S. cerevisiae gene, added by getModelFromHomology

37. fatty acyl-CoA transport via ABC system (C16:1)
   ATP [cytoplasm] + H2O [cytoplasm] + palmitoleoyl-CoA [cytoplasm] => ADP [cytoplasm] + H+ [cytoplasm] + phosphate [cytoplasm] + palmitoleoyl-CoA [peroxisome]
   Genes: YALI0D04246g and YALI0A06655g
   Evidence: PMID 17010456
   Note: Reaction included due to orthology with S. cerevisiae gene, added by getModelFromHomology

38. acyl-CoA oxidase (palmitoleoyl-CoA), EC 1.3.3.6
   oxygen + palmitoleoyl-CoA => hydrogen peroxide + trans-2,cis-9-hexadecadienoyl-CoA  (peroxisome)
   Genes: YALI0E32835g or YALI0E06567g or YALI0D24750g or YALI0C23859g or YALI0E27654g or YALI0F10857g
   Evidence: PMID 12697341
   Note: POX2, POX4, POX5

39. fatty acyl-CoA transport via ABC system (C18:0)
   ATP [cytoplasm] + H2O [cytoplasm] + stearoyl-CoA [cytoplasm] => ADP [cytoplasm] + H+ [cytoplasm] + phosphate [cytoplasm] + stearoyl-CoA [peroxisome]
   Genes: YALI0D04246g and YALI0A06655g
   Evidence: PMID 17010456
   Note: Reaction included due to orthology with S. cerevisiae gene, added by getModelFromHomology

40. acyl-CoA oxidase (octadecanoyl-CoA), EC 1.3.3.6
   oxygen + stearoyl-CoA => hydrogen peroxide + trans-octadec-2-enoyl-CoA  (peroxisome)
   Genes: YALI0D24750g

41. fatty acyl-CoA transport via ABC system (C18:1)
   ATP [cytoplasm] + H2O [cytoplasm] + oleoyl-CoA [cytoplasm] => ADP [cytoplasm] + H+ [cytoplasm] + oleoyl-CoA [peroxisome] + phosphate [cytoplasm]
   Genes: YALI0D04246g and YALI0A06655g
   Evidence: PMID 17010456
   Note: Reaction included due to orthology with S. cerevisiae gene, added by getModelFromHomology

42. acyl-CoA oxidase (oleoyl-CoA), EC 1.3.3.6
   oleoyl-CoA + oxygen => hydrogen peroxide + trans-2,cis-9-octadecadienoyl-CoA  (peroxisome)
   Genes: YALI0E32835g or YALI0E06567g or YALI0D24750g or YALI0C23859g or YALI0E27654g or YALI0F10857g
   Evidence: PMID 12697341
   Note: POX2, POX4, POX5

43. fatty acyl-CoA transport via ABC system (C20:0)
   ATP [cytoplasm] + H2O [cytoplasm] + icosanoyl-CoA [cytoplasm] => ADP [cytoplasm] + H+ [cytoplasm] + phosphate [cytoplasm] + icosanoyl-CoA [peroxisome]
   Genes: YALI0D04246g and YALI0A06655g
   Evidence: PMID 17010456
   Note: Reaction included due to orthology with S. cerevisiae gene, added by getModelFromHomology

44. acyl-CoA oxidase (icosanoyl-CoA), EC 1.3.3.6
   oxygen + icosanoyl-CoA => hydrogen peroxide + trans-icos-2-enoyl-CoA  (peroxisome)
   Genes: YALI0E32835g or YALI0E06567g or YALI0D24750g or YALI0C23859g or YALI0E27654g or YALI0F10857g
   Evidence: PMID 12697341
   Note: POX2, POX4, POX5

45. fatty acyl-CoA transport via ABC system (C22:0)
   ATP [cytoplasm] + H2O [cytoplasm] + docosanoyl-CoA [cytoplasm] => ADP [cytoplasm] + H+ [cytoplasm] + phosphate [cytoplasm] + docosanoyl-CoA [peroxisome]
   Genes: YALI0D04246g and YALI0A06655g
   Evidence: PMID 17010456
   Note: Reaction included due to orthology with S. cerevisiae gene, added by getModelFromHomology

46. acyl-CoA oxidase (docosanoyl-CoA), EC 1.3.3.6
   oxygen + docosanoyl-CoA => hydrogen peroxide + trans-docos-2-enoyl-CoA  (peroxisome)
   Genes: YALI0E32835g or YALI0E06567g or YALI0D24750g or YALI0C23859g or YALI0E27654g or YALI0F10857g
   Evidence: PMID 12697341
   Note: POX2, POX4, POX5

47. fatty acyl-CoA transport via ABC system (C24:0)
   ATP [cytoplasm] + H2O [cytoplasm] + tetracosanoyl-CoA [cytoplasm] => ADP [cytoplasm] + H+ [cytoplasm] + phosphate [cytoplasm] + tetracosanoyl-CoA [peroxisome]
   Genes: YALI0D04246g and YALI0A06655g
   Evidence: PMID 17010456
   Note: Reaction included due to orthology with S. cerevisiae gene, added by getModelFromHomology

48. acyl-CoA oxidase (tetracosanoyl-CoA), EC 1.3.3.6
   oxygen + tetracosanoyl-CoA => hydrogen peroxide + trans-tetracos-2-enoyl-CoA  (peroxisome)
   Genes: YALI0E32835g or YALI0E06567g or YALI0D24750g or YALI0C23859g or YALI0E27654g or YALI0F10857g
   Evidence: PMID 12697341
   Note: POX2, POX4, POX5

49. fatty acyl-CoA transport via ABC system (C26:0)
   ATP [cytoplasm] + H2O [cytoplasm] + hexacosanoyl-CoA [cytoplasm] => ADP [cytoplasm] + H+ [cytoplasm] + hexacosanoyl-CoA [peroxisome] + phosphate [cytoplasm]
   Genes: YALI0D04246g and YALI0A06655g
   Evidence: PMID 17010456
   Note: Reaction included due to orthology with S. cerevisiae gene, added by getModelFromHomology

50. acyl-CoA oxidase (hexacosanoyl-CoA), EC 1.3.3.6
   hexacosanoyl-CoA + oxygen => hydrogen peroxide + trans-hexacos-2-enoyl-CoA  (peroxisome)
   Genes: YALI0D24750g

51. acyl-CoA oxidase (butanoyl-CoA), EC 1.3.3.6
   oxygen + butanoyl-CoA => hydrogen peroxide + trans-but-2-enoyl-CoA  (peroxisome)
   Genes: YALI0D24750g or YALI0D27654g or YALI0C23859g
   Evidence: PMID 12697341
   Note: POX3, POX4, POX5

52. acyl-CoA oxidase (hexanoyl-CoA), EC 1.3.3.6
   oxygen + hexanoyl-CoA => hydrogen peroxide + trans-hex-2-enoyl-CoA  (peroxisome)
   Genes: YALI0D24750g or YALI0D27654g or YALI0C23859g
   Evidence: PMID 12697341
   Note: POX3, POX4, POX5

53. acyl-CoA oxidase (cis-tetradec-7-enoyl-CoA), EC 1.3.3.6
   oxygen + cis-tetradec-7-enoyl-CoA => hydrogen peroxide + trans-2,cis-7-tetradecadienoyl-CoA  (peroxisome)
   Genes: YALI0E32835g or YALI0E06567g or YALI0D24750g or YALI0C23859g or YALI0E27654g or YALI0F10857g
   Evidence: PMID 12697341
   Note: POX2, POX4, POX5

54. acyl-CoA oxidase (cis-dodec-5-enoyl-CoA), EC 1.3.3.6
   oxygen + cis-dodec-5-enoyl-CoA => hydrogen peroxide + trans-2,cis-5-dodecadienoyl-CoA  (peroxisome)
   Genes: YALI0E32835g or YALI0E06567g or YALI0D24750g or YALI0C23859g or YALI0E27654g or YALI0F10857g
   Evidence: PMID 12697341
   Note: POX2, POX4, POX5

55. acyl-CoA oxidase (cis-hexadec-7-enoyl-CoA), EC 1.3.3.6
   oxygen + cis-hexadec-7-enoyl-CoA => hydrogen peroxide + trans-2,cis-7-hexadecadienoyl-CoA  (peroxisome)
   Genes: YALI0E32835g or YALI0E06567g or YALI0D24750g or YALI0C23859g or YALI0E27654g or YALI0F10857g
   Evidence: PMID 12697341
   Note: POX2, POX4, POX5

56. acyl-CoA oxidase (cis-tetradec-5-enoyl-CoA), EC 1.3.3.6
   oxygen + cis-tetradec-5-enoyl-CoA => hydrogen peroxide + trans-2,cis-5-tetradecadienoyl-CoA  (peroxisome)
   Genes: YALI0E32835g or YALI0E06567g or YALI0D24750g or YALI0C23859g or YALI0E27654g or YALI0F10857g
   Evidence: PMID 12697341
   Note: POX2, POX4, POX5

57. 2,4-dienoyl-CoA reductase (trans-2,trans-4-dodecadienoyl-CoA), EC 1.3.1.34
   H+ + NADPH + trans-2,trans-4-dodecadienoyl-CoA => NADP(+) + trans-dodec-3-enoyl-CoA  (peroxisome)
   Genes: YALI0C03003g or YALI0D01694g or YALI0E14322g
   Evidence: PMID 12697341
   Note: Reaction included due to orthology and bidirectional BLAST with S. cerevisiae gene, added by getModelFromHomology

58. isocitrate dehydrogenase (NADP+), peroxisomal, EC 1.1.1.42
   isocitrate + NADP(+) => 2-oxoglutarate + CO2 + NADPH  (peroxisome)
   Genes: YALI0F04095g
   Evidence: PMID 9175438
   Note: Reaction included due to orthology and bidirectional BLAST with S. cerevisiae gene, added by getModelFromHomology

59. 2,4-dienoyl-CoA reductase (trans-2,trans-4-tetradecadienoyl-CoA), EC 1.3.1.34
   H+ + NADPH + trans-2,trans-4-tetradecadienoyl-CoA => NADP(+) + trans-tetradec-3-enoyl-CoA  (peroxisome)
   Genes: YALI0C03003g or YALI0D01694g or YALI0E14322g
   Evidence: PMID 12697341
   Note: Reaction included due to orthology and bidirectional BLAST with S. cerevisiae gene, added by getModelFromHomology